1-tetratriacontanol (cpd24936) in ModelSEED biochemistry

formula C34H70O, charge 0, mass 494.0; SMILES CCCCCCCCCCCCCCCCCCCCCCCCCCCCCCCCCCO; InChIKey OULAJFUGPPVRBK-UHFFFAOYSA-N

Synonyms: geddic alcohol; n-tetratriacontanol

MetaCyc CPD-7876

Consumed in:
- NADP + 1-tetratriacontanol <=> NADPH + H+ + tetratriacontanal (rxn36139, EC 1.1.1.71)
- NAD + 1-tetratriacontanol <=> NADH + H+ + tetratriacontanal (rxn36140, EC 1.1.1.71)
- O2 + 1-tetratriacontanol => H2O2 + tetratriacontanal (rxn37774)